Regulated entity: ZNF322
Type: protein
Organism: Homo sapiens
Identifier: Q6U7Q0
Protein name: Zinc finger protein 322

Curated causal relations that act on it:
AKT (protein family: AKT1, AKT2, AKT3) up-regulates the activity of ZNF322 by phosphorylation at Thr150 (LVHQRSHtGEKPYLC), Ser224 (EKSYRHRsAFIVHKR), Thr234 (IVHKRVHtGEKPYKC), Thr262 (IVHQRVHtGEKPYKC).
  Evidence (PMID 31399647; Homo sapiens, NCI-H1299 cell): We studied AKT-mediated phosphorylation sites, viz. Thr-150, Ser-224, Thr-234, and Thr-262. ZNF322A phosphorylation at Thr-262 by AKT promoted ZNF322A protein stability thus increased ADD1 promoter activity. Interestingly, phosphorylation at Thr-150, Ser-224, and Thr-234 enhanced transcription activity without affecting protein stability of ZNF322A.

CSNK1D (Casein kinase I isoform delta) destabilizes ZNF322 by phosphorylation at Ser396 (ELSPPHAsEASQMS).
  Evidence (PMID 28581525; Homo sapiens, NCI-H1299 cell): CK1delta and GSK3beta kinases sequentially phosphorylate ZNF322A at serine-396 and then serine-391. Moreover, the doubly phosphorylated ZNF322A protein creates a destruction motif for the ubiquitin ligase FBXW7alpha leading to ZNF322A protein destruction.

GSK3B (Glycogen synthase kinase-3 beta) destabilizes ZNF322 by phosphorylation at Ser391 (SEKGLELsPPHASEA).
  Evidence (PMID 28581525; Homo sapiens, NCI-H1299 cell): CK1delta and GSK3beta kinases sequentially phosphorylate ZNF322A at serine-396 and then serine-391. Moreover, the doubly phosphorylated ZNF322A protein creates a destruction motif for the ubiquitin ligase FBXW7alpha leading to ZNF322A protein destruction.

FBXW7 (F-box/WD repeat-containing protein 7) destabilizes ZNF322 by ubiquitination; target modified by phosphorylation:Ser391;Ser396.
  Evidence (PMID 28581525; Homo sapiens, NCI-H1299 cell): CK1delta and GSK3beta kinases sequentially phosphorylate ZNF322A at serine-396 and then serine-391. Moreover, the doubly phosphorylated ZNF322A protein creates a destruction motif for the ubiquitin ligase FBXW7alpha leading to ZNF322A protein destruction.